Compound: Bensulfuron-methyl
KEGG compound C10937
Also called: Bensulfuron methyl; Methyl bensulfuron

## Properties
  Formula: C16H18N4O7S
  Exact mass: 410.0896
  Mol weight: 410.40

## Classification
  Pesticides > Pesticides > Herbicides > Sulfonylurea herbicides

## Cross-references
  CAS: 83055-99-6
  PubChem: 13120
  PDB-CCD: 60G[PDBj]
  NIKKAJI: J195.901H
